Felypressin (USAN/INN)
KEGG drug D04137
Also called: PLV-2 (TN)

[Properties]
  Formula: C46H65N13O11S2
  Exact mass: 1039.4368
  Mol weight: 1040.22
  Type: Peptide
  Sequence: Cys Phe Phe Gln Asn Cys Pro Lys Gly (Disulfide bridge: 1-6)

[Efficacy]
  Vasoconstrictor, Arginine vasopressin receptor agonist

[Targets]
  AVPR1A

[Pathways of the targets]
  Neuroactive ligand-receptor interaction (hsa04080)
  Vascular smooth muscle contraction (hsa04270)

[Interactions]
  DDI search

[Class]
  Cardiovascular agent
  DG01952  Vasopressin analog

[Classification]
  Drug groups > Cardiovascular agent > DG01952  Vasopressin analog
  Target-based classification of drugs > G Protein-coupled receptors > Rhodopsin family > Vasopressin > AVPR1A

[Comment]
  Component of Citanest octapressin (TN)
  Vasopressin derivative
  Product (mixture): D04817<JP>

[Cross-references]
  CAS: 56-59-7
  PubChem: 47206084
  ChEBI: 60564
  J-GLOBAL: J4.571C
